Complex: ADRB1-DRD4 complex
Species: Homo sapiens
Database: CORUM
Description: The role of the pineal gland is to translate the rhythmic cycles of night and day encoded by the retina into hormonal signals that are transmitted to the rest of the neuronal system in the form of serotonin and melatonin synthesis and release. The study shows that the production of both melatonin and serotonin by the pineal gland is regulated by a circadian-related heteromerization of adrenergic and dopamine D4 receptors. Through alpha1B-D4 and beta1-D4 receptor heteromers dopamine inhibits adrenergic receptor signaling and blocks the synthesis of melatonin induced by adrenergic receptor ligands. This inhibition was not observed at hours of the day when D4 was not expressed. The heteromerization between adrenergic and dopamine D4 receptors provides a feedback mechanism for the neuronal hormone system in the form of dopamine to control circadian inputs (PMID: 22723743).
Functions: serotonin secretion; G protein-coupled receptor signaling pathway; G protein-coupled dopamine receptor signaling pathway; melatonin biosynthetic process; serotonin biosynthetic process; regulation of circadian rhythm; adrenergic receptor signaling pathway
Cell line: HEK-293T cells
Purification: bioluminescence resonance energy transfer; coimmunoprecipitation
Reference: PMID 22723743

Subunits (2):
- ADRB1 (adrenoceptor beta 1): Beta-1 adrenergic receptor
- DRD4 (dopamine receptor D4): D(4) dopamine receptor
